Transcription factors downstream of TORC1, input linked to their action and cellular processes affected
The Target of Rapamycin Signalling Pathway in Ageing and Lifespan Regulation. Ivana Bjedov, et al. Genes (Basel). 2020 Sep;11(9):1043. PMC7565554, F2

Possible Homo sapiens genes, matched automatically to the figure's text: MT-TA, DEPTOR, MTOR, MLST8, ATF4, TFEB
